OR2A5 (olfactory receptor, family 2, subfamily A, member 5)
Signalling relations curated in SPIKE. Organism: Homo sapiens.

Member of: Olfactory receptors-F2 (family)